Drug: Cetotiamine hydrochloride hydrate (JP18)
KEGG drug D03292
Also called: Dicethiamine hydrochloride hydrate; Dicetamin (TN)

Properties:
* Formula: C18H26N4O6S. HCl. H2O
* Exact mass: 480.1445
* Mol weight: 480.96

Efficacy:
* Supplement (vitamin B1)

Classification:
* Therapeutic category of drugs in Japan > 3  Agents affecting metabolism > 31  Vitamins > 312  Vitamin B1 preparations > 3122  Vitamin B1 derivatives
* Classification of Japanese OTC drugs > Nourishing tonics and health supplements > 35 Vitamin B1 based drugs
* Risk category of Japanese OTC drugs > Third-class OTC drugs > Inorganic and organic chemicals > Dicethiamine
* Drugs listed in the Japanese Pharmacopoeia > Chemicals

Comment:
* Vitamin B1 derivative
* Therapeutic category: 3122
* Product: D03292<JP>

Cross-references:
* PubChem: 17397443
* LigandBox: D03292
